FUS-DDIT3 fusion to NFKB-mediated transcription
KEGG network element N00140, Homo sapiens
Type: Variant

[Definition]
FUS-DDIT3 == (NFKBIZ+NFKB) => CXCL8

[Steps]
Step 1: FUS-DDIT3 (DDIT3*) forms a complex with (NFKBIZ+NFKB) (NFKBIZ+NFKB1+RELA).
Step 2: (NFKBIZ+NFKB) induces expression of CXCL8.

[Variants]
* 1649v1 (FUS-DDIT3)  FUS-DDIT3 fusion

[Genes]
* DDIT3; DNA damage inducible transcript 3 (GeneID 1649)
* NFKBIZ; NFKB inhibitor zeta (GeneID 64332)
* NFKB1; nuclear factor kappa B subunit 1 (GeneID 4790)
* RELA; RELA proto-oncogene, NF-kB subunit (GeneID 5970)
* CXCL8; C-X-C motif chemokine ligand 8 (GeneID 3576)

[Network maps]
* Transcription (cancer) (nt06240)

[Diseases]
* Myxoid liposarcoma (H00049)

[References]
* Goransson M et al. The myxoid liposarcoma FUS-DDIT3 fusion oncoprotein deregulates NF-kappaB target genes by interaction with NFKBIZ. Oncogene 28:270-8 (2009) doi:10.1038/onc.2008.378
* Willems SM et al. Kinome profiling of myxoid liposarcoma reveals NF-kappaB-pathway kinase activity and casein kinase II inhibition as a potential treatment option. Mol Cancer 9:257 (2010) doi:10.1186/1476-4598-9-257
